BICDL2 (Homo sapiens): relations recorded in Comparative Toxicogenomics Database
Gene-to-gene relations here were derived automatically, often by joining two papers through a shared chemical. They need not mean that one gene acts on the other.

BICDL2 has its expression controlled by NOG [PMID 27188386]; PPARA [PMID 19710929]; TGFB1 [PMID 30165855].
BICDL2 is affected by 17beta-estradiol [PMID 30165855]; Arsenic [PMID 25304211]; BKM120 [PMID 36139627]; Licochalcone B [PMID 33647349]; aristolochic acid A [PMID 33212167]; benzo[a]pyrene [PMID 27901495]; cisplatin [PMID 27392435]; dorsomorphin [PMID 27188386]; ethylparaben [PMID 37690743]; fipronil [PMID 27091632]; iron dichloride [PMID 35984750]; melphalan [PMID 22363485]; ozone [PMID 35430440]; pirinixic acid [PMID 19710929]; sodium arsenite [PMID 34032870]; sotorasib [PMID 36139627]; trametinib [PMID 36139627]; valproic acid [PMID 19136453, 21427059, 26272509, 27188386, 29154799].